EC 5.3.3.22: lutein isomerase (BRENDA)

Shyam, R.; Gorusupudi, A.; Nelson, K.; Horvath, M.P.; Bernstein, P.S. RPE65 has an additional function as the lutein to meso-zeaxanthin isomerase in the vertebrate eye (2017), Proc. Natl. Acad. Sci. USA, 114, 10882-10887 .
Organisms: Gallus gallus, Homo sapiens
Protein: RPE65 (Q9YGX2) (enzyme catalyzes both the isomerization of all-trans-retinyl esters to 11-cis-retinol in the vertebrate visual cycle, cf. EC. 3.1.1.64, and is responsible for the production of meso-zeaxanthin, i.e. (3R,3'S)-beta,beta-carotene-3,3'-diol in vertebrates) [Gallus gallus]; RPE65 (Q16518) (enzyme catalyzes both the isomerization of all-trans-retinyl esters to 11-cis-retinol in the vertebrate visual cycle, cf. EC. 3.1.1.64, and is responsible for the production of meso-zeaxanthin, i.e. (3R,3'S)-beta,beta-carotene-3,3'-diol in vertebrates) [Homo sapiens]
Substrates and products: lutein -> meso-zeaxanthin [Homo sapiens, Gallus gallus]
Metals and ions: Iron (nonheme iron center) [Homo sapiens, Gallus gallus]
Function: physiological function (overexpression of RPE65 in cell culture leads to the production of meso-zeaxanthin from lutein) [Homo sapiens]; physiological function (overexpression of RPE65 in cell culture leads to the production of meso-zeaxanthin from lutein. Pharmacologic inhibition of RPE65 function results in significant inhibition of meso-zeaxanthin biosynthesis during chicken eye development) [Gallus gallus]
Expression: up-regulated (RNA is upregulated 23fold at the time of meso-zeaxanthin production during chicken eye development) [Gallus gallus]
Source tissue: eye [Homo sapiens, Gallus gallus]
Crystal structure: structural docking shows that the epsilon ring of lutein fits into the active site of RPE65 close to the nonheme iron center [Gallus gallus]
Names used: Rpe65 [Homo sapiens, Gallus gallus]